Pathway figure: The H2S–NO–HNO–TRPA1–CGRP pathway as a crucial element in migraine pathogenesis
Paper: Neurogasobiology of migraine: Carbon monoxide, hydrogen sulfide, and nitric oxide as emerging pathophysiological trinacrium relevant to nociception regulation. Anastasiia Badaeva, et al. Open Med (Wars). 2025;20(1). PMC12086632, F2
Automatic matches of the figure's words to Homo sapiens gene names (unchecked): MPST, CBS, TRPA1

Caption: Role of the H2S–NO–HNO–TRPA1–CGRP pathway as a crucial element in migraine pathogenesis. The anti-nociceptive effects of H2S also is shown. Endogenous H2S is predominantly generated from cysteine and homocysteine via enzymatic pathways, including cystathionine γ-lyase (CGL) and cystathionine b-synthase (CBS), as well as 3-mercaptopyruvate sulfur transferase (MPST). NOSs are involved in NO production endogenously via its isoforms, such as eNOS. The interaction of H2S and NO results in nitroxyl (HNO) formation, which leads to the activation of the TRPA1 channels, causing an influx of Ca2+ and release of calcitonin gene‐related peptide (CGRP), inducing meningeal blood flow and migraine. TRPA1 affects oxidative stress and neurogenic inflammation, causing migraine induction. H2S exerts its neuroprotective effects via increasing GSH and targeting nuclear factor erythroid 2-related factor 2 (Nrf2)–antioxidant response element (ARE) signaling pathway to reduce the oxidative stress and neuroinflammation, and eventually nociceptive sensitization reduction in migraine
